IMP biosynthesis via de novo pathway in Coxiella burnetii (strain RSA 493 / Nine Mile phase I)

Class: Purine metabolism

Sub-pathway: 5-amino-1-(5-phospho-D-ribosyl)imidazole from N(2)-formyl-N(1)-(5-phospho-D-ribosyl)glycinamide
Step 2 of 2: Phosphoribosylformylglycinamidine cyclo-ligase, gene purM (CBU_1736), UniProt Q83AZ0, EC 6.3.3.1
  2-formamido-N(1)-(5-O-phospho-beta-D-ribosyl)acetamidine + ATP = 5-amino-1-(5-phospho-beta-D-ribosyl)imidazole + ADP + phosphate + H(+) [RHEA:23032]
  Location: Cytoplasm
  Evidence for the pathway: by sequence model

Sub-pathway: 5-amino-1-(5-phospho-D-ribosyl)imidazole-4-carboxamide from 5-amino-1-(5-phospho-D-ribosyl)imidazole-4-carboxylate
Step 1 of 2: Phosphoribosylaminoimidazole-succinocarboxamide synthase, gene purC (CBU_1220), UniProt Q83CA8, EC 6.3.2.6
  5-amino-1-(5-phospho-D-ribosyl)imidazole-4-carboxylate + L-aspartate + ATP = (2S)-2-[5-amino-1-(5-phospho-beta-D-ribosyl)imidazole-4-carboxamido]succinate + ADP + phosphate + 2 H(+) [RHEA:22628]
  Evidence for the pathway: by sequence model
